H2AC12 (Homo sapiens): relations recorded in Comparative Toxicogenomics Database
Gene-to-gene relations here were derived automatically, often by joining two papers through a shared chemical. They need not mean that one gene acts on the other.

H2AC12 is affected by CGP 52608 [PMID 28238834]; Licochalcone B [PMID 33647349]; N-Nitrosopyrrolidine [PMID 32234424]; aminoglutethimide [PMID 26102013]; berberine [PMID 27311644]; bisphenol A [PMID 29275510, 31629898]; cannabidiol [PMID 33244087]; cisplatin [PMID 27594783]; copper(II) sulfate [PMID 19549813]; dioxygen [PMID 26516004]; doxorubicin [PMID 30031762]; ethanol [PMID 23378141]; folic acid [PMID 23378141]; hydroquinone [PMID 23416264]; ivermectin [PMID 32959892]; lucanthone [PMID 21148553]; paraoxon [PMID 20931991]; phenethyl isothiocyanate [PMID 26678675]; phenol red [PMID 31629898]; picene [PMID 32251684]; sodium arsenite [PMID 24516582, 25266719]; sunitinib [PMID 31533062]; valproic acid [PMID 23527032]; versicolorin A [PMID 32106047].
H2AC12 is in a complex with RORA.